# GalNAc-beta1->4Gal-beta1->4Glc-beta1->1'Cer (GA2) N-acetylhexosaminohydrolase
KEGG reaction R03492

## Equation
GA2 + H2O <=> Lactosylceramide + N-Acetyl-D-galactosamine

## Compounds
  H2O (C00001, H2O)
  N-Acetyl-D-galactosamine (C01132, C8H15NO6)
  Lactosylceramide (C01290, C31H56NO13R)
  GA2 (C06135, C39H69N2O18R)

## Substrate-product pairs
  N-Acetyl-D-galactosamine / GA2 (RC00049)
  Lactosylceramide / GA2 (RC00049)

## Pathways
  Sphingolipid metabolism (map00600)
  Metabolic pathways (map01100)

## Enzymes
  beta-N-acetylhexosaminidase (EC 3.2.1.52)

## Orthologs
  hexosaminidase (HEXA_B, K12373): human HEXA, HEXB; Arabidopsis HEXO2, HEXO3, HEXO1

## Comment
  Same as: R06001
